A KEGG ortholog group

[Reactions catalysed]
* Glycine + Tetrahydrofolate + NAD+ <=> 5,10-Methylenetetrahydrofolate + Ammonia + CO2 + NADH + H+ (R01221)
* Glycine + Lipoylprotein <=> [Protein]-S8-aminomethyldihydrolipoyllysine + CO2 (R03425)

[Pathways]
* Glycine, serine and threonine metabolism (map00260)
* Glyoxylate and dicarboxylate metabolism (map00630)
* One carbon pool by folate (map00670)
* Lipoic acid metabolism (map00785)
* Metabolic pathways (map01100)
* Biosynthesis of secondary metabolites (map01110)
* Carbon metabolism (map01200)

[Modules]
* Photorespiration (M00532)
* Glycine cleavage system (M00621)

[Diseases]
* Nonketotic hyperglycinemia (H00191)

[Functional classification]
* Enzymes > 1. Oxidoreductases > 1.4  Acting on the CH-NH2 group of donors > 1.4.4  With a disulfide as acceptor > 1.4.4.2  glycine dehydrogenase (aminomethyl-transferring)

Name of this ortholog: glycine cleavage system P protein (glycine dehydrogenase)
KEGG ortholog K00281
Symbol: GLDC, gcvP
EC: 1.4.4.2

[Genes in model organisms]
* Homo sapiens (human): GLDC
* Mus musculus (house mouse): Gldc
* Drosophila melanogaster (fruit fly): CG3999
* Caenorhabditis elegans (nematode): gldc-1
* Saccharomyces cerevisiae (budding yeast): GCV2
* Arabidopsis thaliana (thale cress): GLDP2, GLDP1
* Escherichia coli K-12 MG1655: gcvP
* Rattus norvegicus (rat): Gldc
* Danio rerio (zebrafish): gldc
* Schizosaccharomyces pombe (fission yeast): gcv2
* Oryza sativa japonica (Japanese rice): 4325932, 4341516
* Mycobacterium tuberculosis H37Rv: gcvB
* Pseudomonas aeruginosa PAO1: gcvP2, gcvP1
* Synechocystis sp. PCC 6803: gcvP

[Cross-references]
* COG: COG0403 COG1003
* GO: 0004375

[References]
* Kume A et al. The glycine cleavage system. Molecular cloning of the chicken and human glycine decarboxylase cDNAs and some characteristics involved in the deduced protein structures. J Biol Chem 266:3323-9 (1991) PMID:1993704
* Okamura-Ikeda K et al. Cloning and nucleotide sequence of the gcv operon encoding the Escherichia coli glycine-cleavage system. Eur J Biochem 216:539-48 (1993) PMID:8375392
